MetaCyc pathway: vitamin E biosynthesis (tocopherols)

8 reactions in ModelSEED biochemistry, ordered through shared intermediates.

1. rxn01827 | 4-Hydroxyphenylpyruvate:oxygen oxidoreductase (hydroxylating,decarboxylating) | O2 + p-hydroxyphenylpyruvate => CO2 + Homogentisate | EC 1.13.11.27
2. rxn07331 | phytyl-diphosphate:homogentisate phytyltransferase (decarboxylating) | H+ + Homogentisate + Phytyl diphosphate => CO2 + PPi + 2-Methyl-6-phytylquinol | EC 2.5.1.-, 2.5.1.115
3. rxn07332 | R07501 | S-Adenosyl-L-methionine + 2-Methyl-6-phytylquinol => S-Adenosyl-homocysteine + H+ + 2,3-Dimethyl-5-phytylquinol | EC 2.1.1.-, 2.1.1.295
4. rxn07333 | R07502 | 2,3-Dimethyl-5-phytylquinol => gamma-Tocopherol | EC 5.5.1.24
5. rxn05004 | S-adenosyl-L-methionine:gamma-tocopherol 5-O-methyltransferase | S-Adenosyl-L-methionine + gamma-Tocopherol <=> S-Adenosyl-homocysteine + H+ + Vitamin E | EC 2.1.1.95
6. rxn07334 | R07503 | 2-Methyl-6-phytylquinol => delta-Tocopherol
7. rxn07335 | S-adenosyl-L-methionine:delta-tocopherol 5-O-methyltransferase | S-Adenosyl-L-methionine + delta-Tocopherol => S-Adenosyl-homocysteine + H+ + beta-Tocopherol | EC 2.1.1.95
8. rxn41701 | unnamed reaction | S-Adenosyl-L-methionine + 2-Methyl-6-phytylquinol => S-Adenosyl-homocysteine + H+

Classes: Quinol and Quinone Biosynthesis; Vitamin Biosynthesis; Cofactor, Prosthetic Group, Electron Carrier, and Vitamin Biosynthesis